MIBiG BGC0001393: lugdunin

Organism: Staphylococcus lugdunensis N920143 (NCBI taxon 1034809)
Biosynthetic class: NRPS, Type I
Locus: FR870271.1, positions 850457-881240
Annotation: completeness unknown, quality questionable.

Compounds
- lugdunin: C40H62N8O6S, 782.4513 Da; SMILES CC(C)C[C@@H]1C(=O)N[C@H](C(=O)N[C@@H](C(=O)N[C@H](C2N[C@@H](CS2)C(=O)N[C@@H](C(=O)N[C@H](C(=O)N1)CC3=CNC4=CC=CC=C43)C(C)C)C(C)C)C(C)C)C(C)C; bioactivity: antibacterial; database ids pubchem:121596231, chemspider:57427231

Genes, in cluster order
- SLUG_08030 (CCB53257.1; 169 aa, - strand): conserved hypothetical protein
- SLUG_08040 (CCB53258.1; 79 aa, + strand): conserved hypothetical protein
- SLUG_08050 (CCB53259.1; 296 aa, + strand): ABC transporter family protein. predicted role: transport
- SLUG_08060 (CCB53260.1; 254 aa, + strand): conserved hypothetical membrane protein
- SLUG_08070 (CCB53261.1; 237 aa, + strand): ABC transporter family protein. predicted role: transport
- SLUG_08080 (CCB53262.1; 513 aa, + strand): hypothetical membrane protein
- SLUG_08090 (CCB53263.1; 196 aa, + strand): TetR family transcriptional regulator
- SLUG_08100 (CCB53264.1; 2374 aa, + strand): non-ribosomal peptide synthetase. predicted role: biosynthetic; domain order Condensation_LCL - AMP-binding - PP-binding - Condensation_DCL - AMP-binding - PCP
- SLUG_08110 (CCB53265.1; 124 aa, + strand): hypothetical protein. predicted role: biosynthetic, additional; domain order Condensation_Starter
- SLUG_08120 (CCB53266.1; 1230 aa, + strand): non-ribosomal peptide synthetase. predicted role: biosynthetic; domain order AMP-binding - PCP - Condensation_LCL
- SLUG_08130 (CCB53267.1; 2937 aa, + strand): non-ribosomal peptide synthetase. predicted role: biosynthetic; domain order Condensation_DCL - AMP-binding - PP-binding - Condensation_LCL - PCP - Condensation_LCL - Condensation_DCL - PCP - NAD_binding_4
- SLUG_08140 (CCB53268.1; 228 aa, + strand): Thioesterase family protein. predicted role: biosynthetic, additional; domain order Thioesterase
- SLUG_08150 (CCB53269.1; 579 aa, + strand): AMP-binding enzyme. predicted role: biosynthetic; domain order AMP-binding - PP-binding
- SLUG_08160 (CCB53270.1; 217 aa, + strand): hypotheical protein. predicted role: biosynthetic, additional; domain order ACPS
- SLUG_08170 (CCB53271.1; 219 aa, + strand): monooxygenase family protein

Assembly line
Modules named Unk have no recorded position, so they may be out of order or listed twice.
Module Unk01 on SLUG_08100 (NRPS type1): adenylation selecting valine [Structure-based inference]
Module Unk02 on SLUG_08100 (NRPS type1): adenylation selecting tryptophan [Structure-based inference]
Module Unk03 on SLUG_08120 (NRPS type1): adenylation selecting leucine [Structure-based inference]
Module Unk04 on SLUG_08130 (NRPS type1): adenylation selecting valine [Structure-based inference]
Module Unk05 on SLUG_08150 (NRPS type1): adenylation selecting cysteine [Structure-based inference]

References: PMID 27466123